# BLH6 regulon

Organism: Arabidopsis thaliana
Source: AGRIS AtRegNet

Repressed targets (1):
- REV (AT5G60690), Homeobox-leucine zipper family protein / lipid-binding START domain-containing protein: direct, Yuanyuan et al. 2014, PMID 25490916

Regulator gene: AT4G34610, BEL1-like homeodomain 6
